# TRIM/RBCC
Organism: Homo sapiens
Source: UniProt family, family

Members (65):
1. MID1, MID2, TRIM10, TRIM11, TRIM13, TRIM14, TRIM15, TRIM16, TRIM16L, TRIM17, TRIM2, TRIM21, TRIM22, TRIM26, TRIM27, TRIM28, TRIM3, TRIM31, TRIM32, TRIM33, TRIM34, TRIM35, TRIM36, TRIM37, TRIM39, TRIM4, TRIM40, TRIM41, TRIM42, TRIM43, TRIM43B, TRIM45, TRIM46, TRIM47, TRIM48, TRIM49, TRIM49B, TRIM49D2, TRIM5, TRIM50, TRIM51, TRIM51G, TRIM52, TRIM56, TRIM58, TRIM59, TRIM6, TRIM60, TRIM62, TRIM64
2. TRIM64B, TRIM64C, TRIM65, TRIM67, TRIM68, TRIM69, TRIM7, TRIM71, TRIM72, TRIM73, TRIM74, TRIM75, TRIM77, TRIM8, TRIM9